Automatic matches of the figure's words to Homo sapiens gene names (unchecked): MTOR, DEPTOR, ULK1, ATG13, ATG101, ATG12, ATG7, ATG10, ATG5, ATG16L1, ATG3

Caption: Overview of the autophagy pathway. Autophagy proceeds through several steps: signal induction, membrane nucleation, cargo targeting, vesicle expansion, autophagosome formation, fusion with the lysosome, cargo degradation, and nutrient recycling. Key proteins that regulate autophagy in mammals are shown on the right. Autophagosome activation is mediated by three initial signaling complexes: the ULK1, PI3KC3, and ATG16L1 complexes. Autophagosome elongation is regulated by two ubiquitin-like conjugate systems: the ATG12–ATG5–ATG16L1 and LC3–PE complexes. AMPK AMP-activated protein kinase, mTOR mammalian target of rapamycin, LC3 microtubule-associated protein 1 light chain 3, PRAS40, 40 kDa Pro-rich AKT substrate, RAPTOR regulatory-associated protein of mTOR, AMP adenosine-triphosphate, VPS vacuolar protein sorting, ULK1 unc-51 like autophagy activating kinase 1, ATG autophagy-related protein, FIP200 family kinase-interacting protein of 200 kDa, PE phosphatidylethanolamine
Paper: Autophagy-mediated regulation of neutrophils and clinical applications. Yao Yu, et al. Burns Trauma. 2020;8:tkz001. PMC7175771, F1
Pathway figure: Autophagy pathway
